Ndufa3 (MGI:MGI:1913341)
Organism: Mus musculus
Type: Gene Ontology causal activity model

Annotated activities:
- Ndufa3 has no recorded molecular function [GO_REF:0000015]
Other statements:
- Ndufa3 (located in mitochondrial inner membrane) [PMID 12865426]
- Ndufa3 (located in mitochondrion) [PMID 18614015]